Protein YdeJ (ydeJ, b1537, UniProt P31131)

Organism: Escherichia coli K-12 MG1655
Specific function: Does not have nicotinamide-nucleotide (NMN) amidohydrolase activity.